MNXR165359: reaction in the MetaNetX namespace

Reaction: a [histone H3]-L-lysine-4 + formaldehyde + a reduced two electron carrier = a [histone H3]-N6-methyl-L-lysine-4 + Acceptor + H2O
Not balanced or not checked.

The same reaction in each source database:
- MetaCyc RXN66-608: a [histone H3]-N6-methyl-L-lysine-4 + H2O + an oxidized electron carrier => a [histone H3]-L-lysine-4 + formaldehyde + a reduced two electron carrier
